Compound: N-Acetylthienamycin
KEGG compound C17377

## Properties
- Formula: C13H18N2O5S
- Exact mass: 314.0936
- Mol weight: 314.36

## Reactions
- Acetyl-CoA + Thienamycin <=> CoA + N-Acetylthienamycin (R10745, EC 2.3.1.-)

## Pathways
- Carbapenem biosynthesis (map00332)
- Biosynthesis of secondary metabolites (map01110)

## Cross-references
- PubChem: 96023730
- KNApSAcK: C00018325
- NIKKAJI: J133.884F
